btr20 (ZFIN:ZDB-GENE-060421-3419)
GO-CAM causal activity model. Organism: Danio rerio.

Annotated activities:
- ZDB-GENE-060421-3419 has ubiquitin protein ligase activity [direct assay: PMID 25542153]
Other statements:
- ZDB-GENE-060421-3419 (located in cytoplasm) [direct assay: PMID 25542153]